# (R)-3-Amino-2-methylpropanoate
KEGG compound C01205
Also called: (R)-3-Aminoisobutyrate; D-3-Aminoisobutanoate; (R)-beta-Aminoisobutyrate; (R)-3-Aminoisobutyric acid

## Properties
Formula: C4H9NO2
Exact mass: 103.0633
Mol weight: 103.12

## Reactions
(R)-3-Amino-2-methylpropanoate + Pyruvate <=> 2-Methyl-3-oxopropanoate + L-Alanine (R02050, EC 2.6.1.40)
(R)-3-Ureidoisobutyrate + H2O <=> (R)-3-Amino-2-methylpropanoate + CO2 + Ammonia (R04666, EC 3.5.1.6)

## Pathways
Pyrimidine metabolism (map00240)
Valine, leucine and isoleucine degradation (map00280)
Metabolic pathways (map01100)

## Modules
Pyrimidine degradation, uracil => beta-alanine, thymine => 3-aminoisobutanoate (M00046)

## Classification
Lipids > FA  Fatty acyls > FA01 Fatty Acids and Conjugates > FA0110 Amino fatty acids

## Cross-references
PubChem: 4429
LIPIDMAPS: LMFA01100049
NIKKAJI: J36.420G
